A KEGG ortholog group

Pathways
- Signaling pathways regulating pluripotency of stem cells (map04550)

Diseases
- Autosomal dominant intellectual developmental disorder (H00773)

Functional classification
- KEGG Orthology (KO) > Brite Hierarchies > Protein families: genetic information processing > Transcription factors
- KEGG Orthology (KO) > Brite Hierarchies > Protein families: genetic information processing > Chromosome and associated proteins
- Enzymes > 2. Transferases > 2.3  Acyltransferases > 2.3.1  Transferring groups other than aminoacyl groups > 2.3.1.48  histone acetyltransferase
- Transcription factors > Eukaryotic type > Zinc finger > Cys2HisCys zinc factors
- Chromosome and associated proteins > Eukaryotic type > Histone modification proteins > HATs (histone acetyltransferases)
- Chromosome and associated proteins > Eukaryotic type > Histone modification proteins > HAT complexes > MOZ/MORF complex

This ortholog is histone acetyltransferase MYST3.
KEGG ortholog K11305
Symbol: MYST3, KAT6A
EC: 2.3.1.48

Genes in model organisms
- Homo sapiens (human): KAT6A
- Mus musculus (house mouse): Kat6a
- Rattus norvegicus (rat): Kat6a
- Danio rerio (zebrafish): kat6a

Cross-references
- GO: 0004402

References
- Bristow CA and Shore P. Transcriptional regulation of the human MIP-1alpha promoter by RUNX1 and MOZ. Nucleic Acids Res 31:2735-44 (2003) doi:10.1093/nar/gkg401
